DSG2: innate immunity interactions
Curated in InnateDB. Organism: Homo sapiens.

ADRB2 interacts with DSG2 (physical association). affinity chromatography technology, epithelial cell, embryonic kidney cell line, PMID 23798571